evodiamine (part 2 of 2)
Homo sapiens, Comparative Toxicogenomics Database, MeSH C049639

- evodiamine results in decreased cell chemotaxis, in Stomach, Cell Line, Tumor (PMID 34824590)
- SRC protein inhibits the reaction [evodiamine inhibits the reaction [Dihydrotestosterone results in increased cell chemotaxis]], in Prostate, Cell Line, Tumor (PMID 34713388)
- evodiamine inhibits the reaction [Dihydrotestosterone results in increased cell migration], in Prostate, Cell Line, Tumor (PMID 34713388)
- SRC protein inhibits the reaction [evodiamine inhibits the reaction [Dihydrotestosterone results in increased cell migration]], in Prostate, Cell Line, Tumor (PMID 34713388)
- [evodiamine co-treated with tetramethylpyrazine] results in decreased cell population proliferation, in Endometrium, Stromal Cells (PMID 39486648)
- evodiamine inhibits the reaction [Dihydrotestosterone results in increased cell population proliferation], in Prostate, Cell Line, Tumor (PMID 34713388)
- evodiamine results in decreased cell population proliferation, in Hep G2 Cells (PMID 32057900)
- evodiamine results in decreased cell population proliferation, in Hepatocytes, Cell Line, Tumor (PMID 32057900)
- evodiamine results in decreased cell population proliferation, in PC-3 Cells (PMID 37611839)
- evodiamine results in decreased cell population proliferation, in Bone and Bones, Cell Line, Tumor (PMID 32425601)
- evodiamine results in decreased cell population proliferation, in HCT116 Cells (PMID 33277208)
- evodiamine results in decreased cell population proliferation, in Prostate, Cell Line, Tumor (PMID 35899176)
- [evodiamine results in decreased cell population proliferation] which results in decreased expression of MKI67 protein, in PC-3 Cells (PMID 37611839)
- SRC protein inhibits the reaction [evodiamine inhibits the reaction [Dihydrotestosterone results in increased cell population proliferation]], in Prostate, Cell Line, Tumor (PMID 34713388)
- XMU-MP-1 inhibits the reaction [evodiamine results in decreased cell population proliferation], in Hep G2 Cells (PMID 32057900)
- XMU-MP-1 inhibits the reaction [evodiamine results in decreased cell population proliferation], in Hepatocytes, Cell Line, Tumor (PMID 32057900)
- 1,2-bis(2-aminophenoxy)ethane N,N,N',N'-tetraacetic acid acetoxymethyl ester inhibits the reaction [[evodiamine affects cellular calcium ion homeostasis] which results in increased abundance of Calcium], in Stomach, Cell Line, Tumor, Intracellular Space (PMID 34808100)
- capsazepine inhibits the reaction [[evodiamine affects cellular calcium ion homeostasis] which results in increased abundance of Calcium], in Stomach, Cell Line, Tumor, Intracellular Space (PMID 34808100)
- evodiamine affects cellular calcium ion homeostasis, in Stomach, Cell Line, Tumor, Intracellular Space (PMID 34808100)
- evodiamine affects cellular calcium ion homeostasis, in Kidney Tubules, Proximal, Cell Line, Transformed (PMID 38878560)
- [evodiamine affects cellular calcium ion homeostasis] which results in increased abundance of Calcium, in Stomach, Cell Line, Tumor, Intracellular Space (PMID 34808100)
- [evodiamine affects cellular calcium ion homeostasis] which results in increased abundance of Calcium, in Kidney Tubules, Proximal, Cell Line, Transformed, Intracellular Space (PMID 38878560)
- MCU protein affects the reaction [[evodiamine affects cellular calcium ion homeostasis] which results in increased abundance of Calcium], in Stomach, Cell Line, Tumor, Intracellular Space (PMID 34808100)
- evodiamine affects cellular iron ion homeostasis, in PC-3 Cells (PMID 37611839)
- [evodiamine affects cellular iron ion homeostasis] which results in increased abundance of Iron, in PC-3 Cells (PMID 37611839)
- evodiamine inhibits the reaction [[Lactic Acid affects cellular iron ion homeostasis] which results in decreased abundance of Iron], in Prostate, Cell Line, Tumor (PMID 37611839)
- ferrostatin-1 inhibits the reaction [[evodiamine affects cellular iron ion homeostasis] which results in increased abundance of Iron], in PC-3 Cells (PMID 37611839)
- 1,2-bis(2-aminophenoxy)ethane N,N,N',N'-tetraacetic acid acetoxymethyl ester inhibits the reaction [evodiamine results in decreased cellular metabolic process], in Stomach, Cell Line, Tumor (PMID 34808100)
- 2-aminoethyl diphenylborinate inhibits the reaction [evodiamine results in decreased cellular metabolic process], in Stomach, Cell Line, Tumor (PMID 34808100)
- capsazepine inhibits the reaction [evodiamine results in decreased cellular metabolic process], in Stomach, Cell Line, Tumor (PMID 34808100)
- Cyclosporine inhibits the reaction [evodiamine results in decreased cellular metabolic process], in Stomach, Cell Line, Tumor (PMID 34808100)
- EUK-134 inhibits the reaction [evodiamine results in decreased cellular metabolic process], in Stomach, Cell Line, Tumor (PMID 34808100)
- evodiamine inhibits the reaction [Dihydrotestosterone results in increased cellular metabolic process], in Prostate, Cell Line, Tumor (PMID 34713388)
- evodiamine results in decreased cellular metabolic process, in Stomach, Cell Line, Tumor (PMID 34808100, 34824590)
- evodiamine results in decreased cellular metabolic process, in Nasopharynx, Cell Line, Tumor (PMID 39334374)
- evodiamine results in decreased cellular metabolic process, in PC-3 Cells (PMID 32183146, 37611839)
- evodiamine results in decreased cellular metabolic process, in Prostate, Cell Line, Tumor (PMID 32183146, 34713388, 35899176)
- evodiamine results in decreased cellular metabolic process, in Prostate, Cell Line (PMID 32183146)
- evodiamine results in decreased cellular metabolic process, in Hepatocytes, Cell Line, Tumor (PMID 32057900)
- evodiamine results in decreased cellular metabolic process, in Hep G2 Cells (PMID 32057900)
- evodiamine results in decreased cellular metabolic process, in Lung, Cell Line, Tumor (PMID 33208183)
- evodiamine results in decreased cellular metabolic process, in Bone and Bones, Cell Line, Tumor (PMID 32425601)
- evodiamine results in decreased cellular metabolic process, in HCT116 Cells (PMID 33277208)
- evodiamine results in decreased cellular metabolic process, in Colon, Cell Line, Tumor (PMID 35362542)
- evodiamine results in decreased cellular metabolic process, in Kidney Tubules, Proximal, Cell Line, Transformed (PMID 38878560)
- HGF protein inhibits the reaction [evodiamine results in decreased cellular metabolic process], in PC-3 Cells (PMID 32183146)
- HGF protein inhibits the reaction [evodiamine results in decreased cellular metabolic process], in Prostate, Cell Line, Tumor (PMID 32183146)
- HGF protein inhibits the reaction [evodiamine results in decreased cellular metabolic process], in Prostate, Cell Line (PMID 32183146)
- MCU protein affects the reaction [evodiamine results in decreased cellular metabolic process], in Stomach, Cell Line, Tumor (PMID 34808100)
- MUC1 protein alternative form affects the reaction [evodiamine results in decreased cellular metabolic process], in Lung, Cell Line, Tumor (PMID 33208183)
- Rotenone inhibits the reaction [evodiamine results in decreased cellular metabolic process], in Stomach, Cell Line, Tumor (PMID 34808100)
- SRC protein inhibits the reaction [evodiamine inhibits the reaction [Dihydrotestosterone results in increased cellular metabolic process]], in Prostate, Cell Line, Tumor (PMID 34713388)
- TRPV1 protein promotes the reaction [evodiamine results in decreased cellular metabolic process], in Stomach, Cell Line, Tumor (PMID 34808100)
- [tetramethylpyrazine co-treated with evodiamine] results in increased detection of oxidative stress, in Endometrium, Stromal Cells (PMID 39486648)
- [[tetramethylpyrazine co-treated with evodiamine] results in increased detection of oxidative stress] which results in increased abundance of 3-nitrotyrosine, in Endometrium, Stromal Cells (PMID 39486648)
- [[tetramethylpyrazine co-treated with evodiamine] results in increased detection of oxidative stress] which results in increased abundance of 8-Hydroxy-2'-Deoxyguanosine, in Endometrium, Stromal Cells (PMID 39486648)
- [[tetramethylpyrazine co-treated with evodiamine] results in increased detection of oxidative stress] which results in increased abundance of Reactive Oxygen Species, in Endometrium, Stromal Cells (PMID 39486648)
- [[tetramethylpyrazine co-treated with evodiamine] results in increased detection of oxidative stress] which results in increased expression of H2AX protein, in Endometrium, Stromal Cells (PMID 39486648)
- [evodiamine co-treated with tetramethylpyrazine] results in decreased DNA replication, in Endometrium, Stromal Cells (PMID 39486648)
- [evodiamine affects mitotic cell cycle process] which results in decreased G0 to G1 transition, in Nasopharynx, Cell Line, Tumor (PMID 39334374)
- [evodiamine affects mitotic cell cycle process] which results in decreased G0 to G1 transition, in HT29 Cells (PMID 31835579)
- [evodiamine affects mitotic cell cycle process] which results in decreased G0 to G1 transition, in Colon, Cell Line, Tumor (PMID 31835579)
- [evodiamine affects mitotic cell cycle process] which results in decreased G0 to G1 transition, in Colon, Cell Line, Tumor, Stem Cells (PMID 31835579)
- [evodiamine affects mitotic cell cycle process] which results in decreased G0 to G1 transition, in Bone and Bones, Cell Line, Tumor (PMID 32425601)
- [evodiamine affects mitotic cell cycle process] which results in increased G0 to G1 transition, in HT29 Cells, Stem Cells (PMID 31835579)
- [evodiamine affects mitotic cell cycle process] which affects G2/M transition of mitotic cell cycle, in Colon, Cell Line, Tumor (PMID 31835579)
- [evodiamine affects mitotic cell cycle process] which results in increased G2/M transition of mitotic cell cycle, in Nasopharynx, Cell Line, Tumor (PMID 39334374)
- [evodiamine affects mitotic cell cycle process] which results in increased G2/M transition of mitotic cell cycle, in Hep G2 Cells (PMID 32057900)
- [evodiamine affects mitotic cell cycle process] which results in increased G2/M transition of mitotic cell cycle, in Hepatocytes, Cell Line, Tumor (PMID 32057900)
- [evodiamine affects mitotic cell cycle process] which results in increased G2/M transition of mitotic cell cycle, in HT29 Cells (PMID 31835579)
- [evodiamine affects mitotic cell cycle process] which results in increased G2/M transition of mitotic cell cycle, in Bone and Bones, Cell Line, Tumor (PMID 32425601)
- [evodiamine affects mitotic cell cycle process] which results in increased G2/M transition of mitotic cell cycle, in Colon, Cell Line, Tumor (PMID 35362542)
- [evodiamine affects mitotic cell cycle process] which results in increased G2/M transition of mitotic cell cycle, in Prostate, Cell Line, Tumor (PMID 35899176)
- XMU-MP-1 inhibits the reaction [[evodiamine affects mitotic cell cycle process] which results in increased G2/M transition of mitotic cell cycle], in Hep G2 Cells (PMID 32057900)
- XMU-MP-1 inhibits the reaction [[evodiamine affects mitotic cell cycle process] which results in increased G2/M transition of mitotic cell cycle], in Hepatocytes, Cell Line, Tumor (PMID 32057900)
- evodiamine inhibits the reaction [Lactic Acid results in decreased lipid droplet formation], in Prostate, Cell Line, Tumor (PMID 37611839)
- evodiamine results in increased lipid droplet formation, in PC-3 Cells (PMID 37611839)
- [evodiamine co-treated with tetramethylpyrazine] results in decreased mitochondrial DNA replication, in Endometrium, Stromal Cells, Mitochondria (PMID 39486648)
- evodiamine affects mitochondrion organization, in Stomach, Cell Line, Tumor, Mitochondria (PMID 34808100)
- evodiamine affects mitotic cell cycle process, in Nasopharynx, Cell Line, Tumor (PMID 39334374)
- evodiamine affects mitotic cell cycle process, in Hep G2 Cells (PMID 32057900)
- evodiamine affects mitotic cell cycle process, in Hepatocytes, Cell Line, Tumor (PMID 32057900)
- evodiamine affects mitotic cell cycle process, in Lung, Cell Line, Tumor (PMID 33208183)
- evodiamine affects mitotic cell cycle process, in HT29 Cells (PMID 31835579)
- evodiamine affects mitotic cell cycle process, in HT29 Cells, Stem Cells (PMID 31835579)
- evodiamine affects mitotic cell cycle process, in Colon, Cell Line, Tumor (PMID 31835579, 35362542)
- evodiamine affects mitotic cell cycle process, in Colon, Cell Line, Tumor, Stem Cells (PMID 31835579)
- evodiamine affects mitotic cell cycle process, in Bone and Bones, Cell Line, Tumor (PMID 32425601)
- evodiamine affects mitotic cell cycle process, in Prostate, Cell Line, Tumor (PMID 35899176)
- [evodiamine affects mitotic cell cycle process] which results in decreased mitotic G1 phase, in Colon, Cell Line, Tumor (PMID 31835579)
- [evodiamine affects mitotic cell cycle process] which results in decreased mitotic S phase, in Bone and Bones, Cell Line, Tumor (PMID 32425601)
- [evodiamine affects mitotic cell cycle process] which results in increased mitotic G1 phase, in Lung, Cell Line, Tumor (PMID 33208183)
- [evodiamine affects mitotic cell cycle process] which results in increased mitotic G2 phase, in Lung, Cell Line, Tumor (PMID 33208183)
- [evodiamine results in increased negative regulation of G0 to G1 transition] which results in decreased mitotic G1 phase, in Ovary, Cell Line, Tumor (PMID 26207989)
- evodiamine results in increased necrotic cell death, in Nasopharynx, Cell Line, Tumor (PMID 39334374)
- evodiamine results in increased necrotic cell death, in Hep G2 Cells (PMID 32057900)
- evodiamine results in increased positive regulation of apoptotic process, in Ovary, Cell Line, Tumor (PMID 26207989)
- evodiamine inhibits the reaction [TGFB1 protein results in increased positive regulation of cardiac endothelial to mesenchymal transition], in Human Umbilical Vein Endothelial Cells (PMID 28303407)
- evodiamine inhibits the reaction [TGFB1 protein results in increased positive regulation of endothelial cell migration], in Human Umbilical Vein Endothelial Cells (PMID 28303407)
- evodiamine inhibits the reaction [N-Formylmethionine Leucyl-Phenylalanine results in increased positive regulation of reactive oxygen species biosynthetic process], in Neutrophils (PMID 17109845)
- evodiamine inhibits the reaction [Tetradecanoylphorbol Acetate results in increased positive regulation of reactive oxygen species biosynthetic process], in Neutrophils (PMID 17109845)
- [evodiamine co-treated with tetramethylpyrazine] affects prostaglandin metabolic process, in Endometrium, Stromal Cells (PMID 39486648)
- [evodiamine co-treated with tetramethylpyrazine] affects prostaglandin secretion, in Endometrium, Stromal Cells (PMID 39486648)
- [[evodiamine co-treated with tetramethylpyrazine] affects prostaglandin secretion] which results in decreased secretion of Dinoprostone, in Endometrium, Stromal Cells, Extracellular Fluid (PMID 39486648)
- evodiamine affects protein import into nucleus, in Hep G2 Cells (PMID 32057900)
- evodiamine affects protein import into nucleus, in Hepatocytes, Cell Line, Tumor (PMID 32057900)
- [evodiamine affects protein import into nucleus] which results in decreased import of YAP1 protein, in Hep G2 Cells (PMID 32057900)
- [evodiamine affects protein import into nucleus] which results in decreased import of YAP1 protein, in Hepatocytes, Cell Line, Tumor (PMID 32057900)
- evodiamine inhibits the reaction [[IL6 protein affects protein import into nucleus] which results in increased import of STAT3 protein], in HCT116 Cells (PMID 33277208)
- 1,2-bis(2-aminophenoxy)ethane N,N,N',N'-tetraacetic acid acetoxymethyl ester inhibits the reaction [[evodiamine affects reactive oxygen species metabolic process] which results in increased abundance of Reactive Oxygen Species], in Stomach, Cell Line, Tumor, Intracellular Space (PMID 34808100)
- capsazepine inhibits the reaction [[evodiamine affects reactive oxygen species metabolic process] which results in increased abundance of Reactive Oxygen Species], in Stomach, Cell Line, Tumor, Intracellular Space (PMID 34808100)
- EUK-134 inhibits the reaction [[evodiamine affects reactive oxygen species metabolic process] which results in increased abundance of Reactive Oxygen Species], in Stomach, Cell Line, Tumor, Intracellular Space (PMID 34808100)
- evodiamine affects reactive oxygen species metabolic process, in Stomach, Cell Line, Tumor, Intracellular Space (PMID 34808100)
- evodiamine affects reactive oxygen species metabolic process, in Stomach, Cell Line, Tumor, Mitochondria (PMID 34808100)
- [evodiamine affects reactive oxygen species metabolic process] which results in increased abundance of Reactive Oxygen Species, in Stomach, Cell Line, Tumor, Intracellular Space (PMID 34808100)
- [evodiamine affects reactive oxygen species metabolic process] which results in increased abundance of Reactive Oxygen Species, in Stomach, Cell Line, Tumor, Mitochondria (PMID 34808100)
- evodiamine inhibits the reaction [[Lactic Acid results in decreased reactive oxygen species metabolic process] which results in decreased abundance of Reactive Oxygen Species], in Prostate, Cell Line, Tumor, Intracellular Space (PMID 37611839)
- evodiamine results in increased reactive oxygen species metabolic process, in PC-3 Cells (PMID 37611839)
- [evodiamine results in increased reactive oxygen species metabolic process] which results in increased abundance of Reactive Oxygen Species, in PC-3 Cells, Intracellular Space (PMID 37611839)
- ferrostatin-1 inhibits the reaction [[evodiamine results in increased reactive oxygen species metabolic process] which results in increased abundance of Reactive Oxygen Species], in PC-3 Cells, Intracellular Space (PMID 37611839)
- MCU protein affects the reaction [[evodiamine affects reactive oxygen species metabolic process] which results in increased abundance of Reactive Oxygen Species], in Stomach, Cell Line, Tumor, Intracellular Space (PMID 34808100)
- MCU protein affects the reaction [[evodiamine affects reactive oxygen species metabolic process] which results in increased abundance of Reactive Oxygen Species], in Stomach, Cell Line, Tumor, Mitochondria (PMID 34808100)
- Rotenone inhibits the reaction [[evodiamine affects reactive oxygen species metabolic process] which results in increased abundance of Reactive Oxygen Species], in Stomach, Cell Line, Tumor, Intracellular Space (PMID 34808100)
- TRPV1 protein promotes the reaction [[evodiamine affects reactive oxygen species metabolic process] which results in increased abundance of Reactive Oxygen Species], in Stomach, Cell Line, Tumor, Intracellular Space (PMID 34808100)
- 1,2-bis(2-aminophenoxy)ethane N,N,N',N'-tetraacetic acid acetoxymethyl ester inhibits the reaction [evodiamine affects regulation of mitochondrial membrane potential], in Stomach, Cell Line, Tumor, Mitochondria (PMID 34808100)
- 1,2-bis(2-aminophenoxy)ethane N,N,N',N'-tetraacetic acid acetoxymethyl ester inhibits the reaction [evodiamine affects regulation of mitochondrial membrane potential], in Kidney Tubules, Proximal, Cell Line, Transformed, Mitochondria (PMID 38878560)
- 3-(4-t-butylphenyl)-N-(2,3-dihydrobenzo(b)(1,4)dioxin-6-yl)acrylamide inhibits the reaction [evodiamine affects regulation of mitochondrial membrane potential], in Kidney Tubules, Proximal, Cell Line, Transformed, Mitochondria (PMID 38878560)
- evodiamine affects regulation of mitochondrial membrane potential, in Stomach, Cell Line, Tumor, Mitochondria (PMID 34808100)
- evodiamine affects regulation of mitochondrial membrane potential, in Colon, Cell Line, Tumor, Mitochondria (PMID 35362542)
- evodiamine affects regulation of mitochondrial membrane potential, in Kidney Tubules, Proximal, Cell Line, Transformed, Mitochondria (PMID 38878560)
- [evodiamine co-treated with tetramethylpyrazine] affects regulation of mitochondrial membrane potential, in Endometrium, Stromal Cells, Mitochondria (PMID 39486648)
- MCU protein affects the reaction [evodiamine affects regulation of mitochondrial membrane potential], in Stomach, Cell Line, Tumor, Mitochondria (PMID 34808100)
- Rotenone inhibits the reaction [evodiamine affects regulation of mitochondrial membrane potential], in Stomach, Cell Line, Tumor, Mitochondria (PMID 34808100)
- evodiamine analog results in decreased wound healing, spreading of cells, in Neuroglia, Cell Line, Tumor (PMID 34955744)
- evodiamine results in decreased wound healing, spreading of cells, in Bone and Bones, Cell Line, Tumor (PMID 32425601)
- evodiamine results in decreased wound healing, spreading of cells, in Prostate, Cell Line, Tumor (PMID 35899176)
- evodiamine results in decreased wound healing, spreading of cells, in Stomach, Cell Line, Tumor (PMID 34824590)
